PDHB (Homo sapiens): relations recorded in Recon X
These relations were computed from reaction records, so a cited paper may support only one of the underlying steps.

PDHB catalyses a step that follows the step catalysed by ACAA2 [PMID 3174635, 4721607, 7649996, 7775433, 7923814, 8241273 and 13 more]; ACAT1 [PMID 676035, 3174635, 9045657, 12372595, 16049940, 16436377 and 2 more]; ACOT2 [PMID 3174635, 9045657, 9153233, 10092594, 10578051, 10817395 and 14 more]; ACOT7 [PMID 9153233, 10092594, 10578051, 10817395, 10944470, 11013297 and 6 more]; ACSL1 [PMID 9784915, 10479480, 10675551, 11707336, 12372595, 16436377]; ACSL3 [PMID 9784915, 10479480, 10675551, 11707336, 12372595, 16436377]; ACSL4 [PMID 9784915, 10479480, 10675551, 11707336, 12372595, 16436377]; ACSL5 [PMID 9784915, 10479480, 10675551, 11707336, 12372595, 16436377]; ADH1A [PMID 12372595, 16436377]; ADH1B [PMID 12372595, 16436377]; ADH1C [PMID 12372595, 16436377]; ADH4 [PMID 12372595, 16436377]; ADH5 [PMID 12372595, 16436377]; ADH6 [PMID 12372595, 16436377]; ADH7 [PMID 12372595, 16436377]; AGXT2 [PMID 2158891, 9038835, 9783918, 12372595, 12651851, 15240345 and 3 more]; ALAS1 [PMID 1939222, 2263504, 3174635, 9045657, 12372595, 16049940 and 2 more]; ALAS2 [PMID 1939222, 2263504, 3174635, 9045657, 12372595, 16049940 and 2 more]; ALDH4A1 [PMID 454616, 2088925, 12372595, 15663181, 16436377]; BCKDHB [PMID 2699399, 7317032, 9665099, 12372595, 16436377]; CPT2 [PMID 12372595, 16436377]; CRAT [PMID 3759988, 11257506, 12372595, 16436377]; CS [PMID 3174635, 6824331, 9045657, 9792662, 9809442, 9933076 and 7 more]; ECHS1 [PMID 8188708, 11580916, 12372595, 16436377]; ENPP1 [PMID 1121274, 1679347, 3194209, 6378901, 8241273, 12372595 and 1 more].
PDHB catalyses a step that follows the step catalysed by ENTPD1 [PMID 7592562, 11923312, 11994049, 12372595, 13163064, 15893380 and 1 more]; ENTPD3 [PMID 7592562, 11923312, 11994049, 12372595, 13163064, 15893380 and 1 more]; ENTPD8 [PMID 7592562, 11923312, 11994049, 12372595, 13163064, 15893380 and 1 more]; ETNPPL [PMID 9038835, 9783918, 12372595, 15240345, 16436377]; GCAT [PMID 2263504, 10712613, 12372595, 16436377]; GLYAT [PMID 657530, 931988, 3174635, 3705620, 3707752, 7802672 and 7 more]; HADHB [PMID 3174635, 7649996, 7775433, 7923814, 9045657, 9469587 and 12 more]; HMGCS2 [PMID 3174635, 7893153, 9045657, 11479731, 12372595, 16049940 and 1 more]; LDHA [PMID 9927705, 12372595, 15987839, 16436377]; MCAT [PMID 3174635, 9045657, 12372595, 12882974, 16049940, 16436377]; MCCC1 [PMID 7059658, 12372595, 16436377]; MCCC2 [PMID 7059658, 12372595, 16436377]; ME1 [PMID 1993674, 12372595, 16436377]; ME2 [PMID 1993674, 7757881, 12121650, 12372595, 12651851, 12962632 and 6 more]; ME3 [PMID 1993674, 7818469, 12372595, 12651851, 14596586, 16436377 and 5 more]; NAGS [PMID 3174635, 7126172, 8898873, 9045657, 12372595, 12459178 and 4 more]; OGDH [PMID 3298976, 4074362, 7317032]; OGDHL [PMID 3298976, 4074362, 7317032]; PANK1 [PMID 1121274, 1679347, 3194209, 6378901, 8241273, 12372595 and 1 more]; PANK2 [PMID 1121274, 1679347, 3194209, 6378901, 8241273, 12372595 and 1 more]; PANK3 [PMID 1121274, 1679347, 3194209, 6378901, 8241273, 12372595 and 1 more]; PANK4 [PMID 1121274, 1679347, 3194209, 6378901, 8241273, 12372595 and 1 more]; PCBD1 [PMID 7317032, 10727395]; SCD [PMID 8076640, 9620315, 12372595, 16436377]; SCD5 [PMID 8076640, 9620315, 12372595, 16436377].
PDHB catalyses a step that follows the step catalysed by SCP2 [PMID 10706581, 12372595, 16436377]; SLC25A16 [PMID 3174635, 9045657, 11158296, 12372595, 14598172, 16049940 and 3 more]; SPR [PMID 1735445, 1988962, 2355017, 6361812, 7317032, 7892212 and 3 more]; SUCLA2 [PMID 3174635, 9045657, 9765290, 9765291, 10727444, 12372595 and 7 more]; SUCLG1 [PMID 3174635, 9045657, 9765290, 9765291, 10727444, 12372595 and 8 more]; SUCLG2 [PMID 3174635, 9045657, 9765290, 9765291, 10727444, 12372595 and 7 more]; TMEM91 [PMID 7317032]; TUBA8 [PMID 8188708, 11580916, 12372595, 16436377].
PDHB catalyses a step that precedes the step catalysed by ACAA2 [PMID 3174635, 4721607, 7649996, 7775433, 7923814, 8241273 and 13 more]; ACACB [PMID 10677481, 12372595, 16436377]; ACAT1 [PMID 676035, 3174635, 9045657, 12372595, 16049940, 16436377 and 2 more]; ADH1A [PMID 12372595, 16436377]; ADH1B [PMID 12372595, 16436377]; ADH1C [PMID 12372595, 16436377]; ADH4 [PMID 12372595, 16436377]; ADH5 [PMID 12372595, 16436377]; ADH6 [PMID 12372595, 16436377]; ADH7 [PMID 12372595, 16436377]; BCKDHB [PMID 7317032]; CRAT [PMID 3759988, 12372595, 16436377]; CS [PMID 3174635, 6824331, 9045657, 9792662, 9809442, 9933076 and 7 more]; ENPP1 [PMID 1121274, 1679347, 3194209, 6378901, 8241273, 12372595 and 1 more]; GCAT [PMID 10712613, 12372595, 16436377]; HADHB [PMID 7649996, 7775433, 7923814, 9469587, 9568246, 9819701 and 8 more]; HMGCS2 [PMID 3174635, 7893153, 9045657, 11479731, 12372595, 16049940 and 1 more]; NAGS [PMID 3174635, 7126172, 8898873, 9045657, 12372595, 12459178 and 4 more]; OGDH [PMID 3298976, 4074362, 7317032]; OGDHL [PMID 3298976, 4074362, 7317032]; PAH [PMID 7317032, 9450897, 10727395]; PANK1 [PMID 1121274, 1679347, 3194209, 6378901, 8241273, 12372595 and 1 more]; PANK2 [PMID 1121274, 1679347, 3194209, 6378901, 8241273, 12372595 and 1 more]; PANK3 [PMID 1121274, 1679347, 3194209, 6378901, 8241273, 12372595 and 1 more]; PANK4 [PMID 1121274, 1679347, 3194209, 6378901, 8241273, 12372595 and 1 more].
PDHB catalyses a step that precedes the step catalysed by SDS [PMID 34392, 6151837, 7696329, 11322891, 12372595, 12545200 and 2 more]; TMEM91 [PMID 7317032]; TPH1 [PMID 7317032, 10727395, 12379098]; TPH2 [PMID 7317032, 10727395, 12379098].
PDHB controls consumption of 5,6,7,8-tetrahydrobiopterin [PMID 7317032]; 6,7-dihydrobiopterin [PMID 7317032]; coenzyme A(4-) [PMID 3174635, 9045657, 12372595, 16049940, 16436377]; pyruvate [PMID 12372595, 12651851, 16436377, 21908116].
PDHB controls production of 5,6,7,8-tetrahydrobiopterin [PMID 7317032]; 6,7-dihydrobiopterin [PMID 7317032]; acetyl-CoA(4-) [PMID 3174635, 9045657, 12372595, 16049940, 16436377].
PDHB is in a complex with DLD [PMID 14681455, 16436377, 19081061, 19240034, 24534072, 29608861]; PDHA1 [PMID 11752427, 11795479, 14681455, 19081061, 19240034, 24534072 and 1 more]; PDHA2 [PMID 14681455, 16436377, 19081061, 19240034, 24534072, 29608861]; PDHX [PMID 14681455, 16436377, 19081061, 19240034, 24534072, 29608861].